RHEA:48852: (7Z,10Z,13Z,16Z,19Z)-docosapentaenoate + AH2 + O2 = 13R-hydroxy-(7Z,10Z,14E,16Z,19Z)-docosapentaenoate + A + H2O

Left side:
- (7Z,10Z,13Z,16Z,19Z)-docosapentaenoate: CHEBI:77224; formula C22H33O2, charge -1; SMILES CC/C=C\C/C=C\C/C=C\C/C=C\C/C=C\CCCCCC(=O)[O-]
- AH2 [hydrogen donor]: CHEBI:17499; formula H2R, charge 0; SMILES [H]*[H]
- O2 [dioxygen]: CHEBI:15379; formula O2, charge 0; SMILES O=O
Right side:
- 13R-hydroxy-(7Z,10Z,14E,16Z,19Z)-docosapentaenoate [(7Z,10Z,13R,14E,16Z,19Z)-13-hydroxydocosapentaenoate]: CHEBI:90824; formula C22H33O3, charge -1; SMILES CC/C=C\C/C=C\C=C\[C@H](O)C/C=C\C/C=C\CCCCCC(=O)[O-]
- A [hydrogen acceptor]: CHEBI:13193; formula R, charge 0; SMILES *
- H2O [water]: CHEBI:15377; formula H2O, charge 0; SMILES O
Reaction SMILES (left to right): CC/C=C\C/C=C\C/C=C\C/C=C\C/C=C\CCCCCC(=O)[O-].[H]*[H].O=O>>CC/C=C\C/C=C\C=C\[C@H](O)C/C=C\C/C=C\CCCCCC(=O)[O-].*.[H]O[H]
Status: approved, chemically balanced.
Cross-references: Reactome R-HSA-9026408.4

Enzymes curated in Swiss-Prot (9 proteins, 9 organisms):
- Homo sapiens (Human): PTGS2, Prostaglandin G/H synthase 2 (P35354; physiological direction left-to-right; experimental; PMID:26236990)
- Bos taurus (Bovine): PTGS2, Prostaglandin G/H synthase 2 (O62698; physiological direction left-to-right; by similarity)
- Cavia porcellus (Guinea pig): PTGS2, Prostaglandin G/H synthase 2 (P70682; physiological direction left-to-right; by similarity)
- Equus caballus (Horse): PTGS2, Prostaglandin G/H synthase 2 (O19183; physiological direction left-to-right; by similarity)
- Mus musculus (Mouse): Ptgs2, Prostaglandin G/H synthase 2 (Q05769; physiological direction left-to-right; by similarity)
- Neogale vison (American mink) (Mustela vison): PTGS2, Prostaglandin G/H synthase 2 (O62725; physiological direction left-to-right; by similarity)
- Oryctolagus cuniculus (Rabbit): PTGS2, Prostaglandin G/H synthase 2 (O02768; physiological direction left-to-right; by similarity)
- Ovis aries (Sheep): PTGS2, Prostaglandin G/H synthase 2 (P79208; physiological direction left-to-right; by similarity)
- Rattus norvegicus (Rat): Ptgs2, Prostaglandin G/H synthase 2 (P35355; physiological direction left-to-right; by similarity)

Literature: PMID:26236990, PMID:27704804
